Transcription related proteins encoding genes

Organism: Plasmodium falciparum 3D7
Source: Malaria Parasite Metabolic Pathways (MPMP)

Roles in the map and the genes that fill them:
- PF3D7_1342700
- PF3D7_0708100: DNA-directed RNA polymerases I, II, and III subunit RPABC5, putative
- PF3D7_1364800: DNA-directed RNA polymerases I, II, and III subunit RPABC1, putative
- PF3D7_0303300: DNA-directed RNA polymerases I, II, and III subunit RPABC2, putative
- PF3D7_1213700: DNA-directed RNA polymerases I, II, and III subunit RPABC3, putative
- PF3D7_0318200: DNA-directed RNA polymerase II subunit RPB1
- PF3D7_1304900: DNA-directed RNA polymerase II subunit RPB11, putative
- PF3D7_0215700: DNA-directed RNA polymerase II subunit RPB2
- PF3D7_0923000: DNA-directed RNA polymerase II subunit RPB3
- PF3D7_0205500: DNA-directed RNA polymerase II 16 kDa subunit, putative
- PF3D7_1027400
- PF3D7_0110400: DNA-directed RNA polymerase II subunit RPB9, putative
- PF3D7_0822100: mediator of RNA polymerase II transcription subunit 7, putative
- PF3D7_1108000: IWS1-like protein, putative
- PF3D7_1475000: mediator of RNA polymerase ii transcription subunit 31, putative
- PF3D7_1308100
- PF3D7_1146600: ooocyst rupture protein 1, putative
- PF3D7_1439500: oocyst rupture protein 2, putative
- PF3D7_0716400
- PF3D7_0110800
- PF3D7_0508400: conserved protein, unknown function
- PF3D7_0506200
- PF3D7_1428800
- PF3D7_0522200: transcription initiation factor TFIID subunit 10, putative
- PF3D7_0717300: transcription initiation factor IIE subunit alpha, putative
- PF3D7_1326700: conserved apicomplexan protein, unknown function
- PF3D7_0323600: bsd domain-containing protein, putative
- PF3D7_1441900: RNA polymerase II transcription factor B subunit 5, putative
- PF3D7_1353500
- PF3D7_1314900: general transcription factor IIH subunit 2
- PF3D7_1244200
- PF3D7_0811300
- PF3D7_0507600: protein caf40, putative
- PF3D7_0107200: ccr4 domain-containing protein 3, putative
- PF3D7_0319200: ccr4 domain-containing protein 4, putative
- PF3D7_0519500
- PF3D7_1103800: CCR4-NOT transcription complex subunit not1-g, putative
- PF3D7_1417200: CCR4-NOT transcription complex subunit not1, putative
- PF3D7_1128600: CCR4-NOT transcription complex subunit 2, putative
- PF3D7_1006100: CCR4-NOT transcription complex subunit 5, putative
- PF3D7_1235300: CCR4-NOT transcription complex subunit 4, putative
- PF3D7_1426100: transcription factor btf3, putative
- PF3D7_1128200: multiprotein bridging factor type 1, putative
- PF3D7_1030000
- PF3D7_0610900: transcription elongation factor SPT5, putative
- PF3D7_0714500: transcription elongation factor s-II, putative
- PF3D7_1406100: tubby domain-containing protein, putative
- PF3D7_1011800: PRE-binding protein
- PF3D7_0320900
- PF3D7_0617800: histone H2A
- PF3D7_0714000: histone H2B variant
- PF3D7_1105100
- PF3D7_0610400: histone H3
- PF3D7_0617900: histone H3 variant
- PF3D7_1105000
- PF3D7_1033700: bromodomain protein 2
- PF3D7_1475600: bromodomain protein 4, putative, bdp4
- PF3D7_0110500: bromodomain protein 3, putative; bdp3
- PF3D7_1212900: bromodomain protein 2, putative
- PF3D7_1140700: chromo domain-containing protein, putative
- PF3D7_1220900
- PF3D7_0218700: pre-mRNA-processing protein 45, putative
- PF3D7_0624600: iswi chromatin-remodeling complex atpase
- PF3D7_1023900
- PF3D7_0216000
- PF3D7_1357500: DNA helicase, putative
- PF3D7_0820000: helicase SRCAP, putative Snf2-related CBP activator, putative
- PF3D7_0604600
- PF3D7_0818700: DNA helicase, putative
- PF3D7_1104200: chromatin remodeling protein
- PF3D7_1433300: histone-binding protein rbbp7, putative,
- PF3D7_0110700
- PF3D7_0501800: chromatin assembly factor 1 subunit a CAF1A
- PF3D7_1441400: FACT complex subunit SSRP1, putative
- PF3D7_0517400: FACT complex subunit SPT16, putative
- PF3D7_0809700
- PF3D7_1106000: RuvB-like helicase 2
- PF3D7_1362200: RuvB-like helicase 3
- PF3D7_1464000: YL1 nuclear protein, putative
- PF3D7_0919000: nucleosome assembly protein
- PF3D7_1203700: nucleosome assembly protein
- PF3D7_1202900: high mobility group protein B1
- PF3D7_0817900: high mobility group protein B2
- PF3D7_1205800: high mobility group protein B3, putative
- PF3D7_1359200: high mobility group protein B4, putative
- PF3D7_1350700: N6-adenine-specific methylase, putative
- PF3D7_1118600
- PF3D7_0823300
- PF3D7_0805400: acetyltransferase, putative
- PF3D7_1003300: N-terminal acetyltransferase A complex catalytic subunit ARD1, putative
- PF3D7_1323300: acetyltransferase, GNAT family, putative
- PF3D7_1437000: N-acetyltransferase, putative
- PF3D7_0109500
- PF3D7_1472200: histone deacetylase, putative
- PF3D7_0925700: histone deacetylase 1
- PF3D7_1328800: transcriptional regulatory protein sir2a
- PF3D7_1451400: transcriptional regulatory protein sir2b
- PF3D7_0809900: jmjc domain-containing protein 1, putative
- PF3D7_1322100: set domain-containing protein 2
- PF3D7_0827800: SET domain protein, putative
- PF3D7_1115200: histone-lysine n-methyltransferase set7
- PF3D7_0403900: SET domain protein, putative
- PF3D7_0629700: SET domain protein, putative
- PF3D7_1214200: histone-lysine n-methyltransferase SET5
- PF3D7_0711400
- PF3D7_0807000: YEATS domain-containing protein, putative
- PF3D7_1305200: AP2 domain transcription factor, putative
- PF3D7_1429200: AP2 domain transcription factor AP2-O3, putative
- PF3D7_0611200: ap2 domain transcription factor ap2-exp2
- PF3D7_0802100
- PF3D7_1115500
- PF3D7_1456000: AP2 domain transcription factorAP2-HC
- PF3D7_0516800: AP2 domain transcription factor AP2-O2, putative
- PF3D7_0604100
- PF3D7_0613800
- PF3D7_1317200
- PF3D7_0404100: AP2 domain transcription factor AP2-SP2, putative
- PF3D7_0730300: AP2 domain transcription factor AP2-L, putative
- PF3D7_1408200: AP2 domain transcription factor AP2-G2
- PF3D7_1466400
- PF3D7_0622900
- PF3D7_1107800: AP2 domain transcription factor, putative
- PF3D7_1139300: ap2 domain transcription factor ap2-g5, putative
- PF3D7_1143100
- PF3D7_1342900: ap2 domain transcription factor ap2-hs
- PF3D7_0420300: AP2 domain transcription factor
- PF3D7_1222600: AP2 domain transcription factor AP-G
- PF3D7_1007700
- PF3D7_1350900
- PF3D7_1449500: AP2 domain transcription factor, putative, AP2-O5
- PF3D7_0934400: AP2 domain transcription factor, putative
- PF3D7_1222400: AP2 domain transcription factor
- PF3D7_1239200: transcription factor with AP2 domain(s)
- PF3D7_1307900: tripartite motif protein, putative
- PF3D7_0517900: zinc finger protein, putative
- PF3D7_0602200
- PF3D7_0607100: MYND finger protein, putative
- PF3D7_1009400
- PF3D7_1450400: E3 ubiquitin-protein ligase znf598, putative
- PF3D7_1464400: zinc finger protein, putative
- PF3D7_0315800
- PF3D7_0409800: zinc finger protein, putative
- PF3D7_1209300: telomere repeat-binding zinc finger protein, putative
- PF3D7_1243100: zinc finger protein, putative
- PF3D7_0909700: FHA domain protein, putative
- PF3D7_1205500: zinc finger protein, putative
- PF3D7_0818100: zinc finger protein, putative
- PF3D7_1008600: zinc finger (ccch type) protein, putative
- PF3D7_1019300: zinc finger protein, putative
- PF3D7_1134600: zinc finger protein, putative
- PF3D7_1358600: zinc finger protein, putative
- PF3D7_1425600: zinc finger protein, putative
- PF3D7_1443800: pre-mrna-splicing factor cwc24
- PF3D7_1464200: zinc finger ccch domain-containing protein, putative
- PF3D7_1468400: zinc finger protein, putative
- PF3D7_0522900
- PF3D7_0525000
- PF3D7_0906600: zinc finger protein, putative
- PF3D7_0927200
- PF3D7_1210200: zinc finger protein, putative
- PF3D7_1119300: splicing factor U2AF small subunit, putative
- PF3D7_1014600: transcriptional coactivator ADA2
- PF3D7_1315800: transcription factor MYB1
- PF3D7_1033600: pre-mRNA-splicing factor cef1, putative
- PF3D7_1216900: DNA-binding chaperone, putative
- PF3D7_1309800: homeobox-like domain-containing protein, putative
- PF3D7_0109600
- PF3D7_0802800: serine/threonine protein phosphatase 2B catalytic subunit A
- PF3D7_1451700: calcineurin subunit B
- PF3D7_0423200: BSD-domain protein, putative
- PF3D7_0914900: BSD-domain protein, putative
- PF3D7_0925600: zinc binding protein (Yippee), putative
- PF3D7_1008100
- PF3D7_1141800
- PF3D7_1361500: ph domain-containing protein, putative
- PF3D7_1221000: histone-lysine N-methyltransferase, H3 lysine-4 specific
- PF3D7_0615700: tho complex subunit 4, putative

Category: Genetic Information Processing > Transcription- Biogenesis of RNA
